DTDP-L-rhamnose biosynthesis in Mycobacterium tuberculosis (strain ATCC 25618 / H37Rv)

Class: Carbohydrate biosynthesis

Member: Glucose-1-phosphate thymidylyltransferase, gene rmlA (Rv0334), UniProt P9WH13, EC 2.7.7.24
  dTTP + alpha-D-glucose 1-phosphate + H(+) = dTDP-alpha-D-glucose + diphosphate [RHEA:15225] PMID:29076563, PMID:33868202, PMID:9084178
  Cofactors: Mg(2+)
  Regulation: Phosphorylation by the serine/threonine-protein kinase PknB down-regulates thymidylyltransferase activity.
  Evidence for the pathway: curator inference (PMID:9084178)
Member: dTDP-glucose 4,6-dehydratase, gene rmlB (Rv3464), UniProt P9WN65, EC 4.2.1.46
  dTDP-alpha-D-glucose = dTDP-4-dehydro-6-deoxy-alpha-D-glucose + H2O [RHEA:17221]
  Cofactors: NAD(+)
  Evidence for the pathway: curator inference (PMID:16472764)
Member: dTDP-4-dehydrorhamnose 3,5-epimerase, gene rmlC (Rv3465), UniProt P9WH11, EC 5.1.3.13
  dTDP-4-dehydro-6-deoxy-alpha-D-glucose = dTDP-4-dehydro-beta-L-rhamnose [RHEA:16969] PMID:16472764
  Function: Catalyzes the epimerization of the C3' and C5'positions of dTDP-6-deoxy-D-xylo-4-hexulose, forming dTDP-6-deoxy-L-lyxo-4-hexulose. Involved in the biosynthesis of the dTDP-L-rhamnose which is a component of the critical linker, D-N-acetylglucosamine-L-rhamnose disaccharide, which connects the galactan region of arabinogalactan to peptidoglycan via a phosphodiester linkage.
  Evidence for the pathway: by similarity
Member: dTDP-4-dehydrorhamnose reductase, gene rmlD (Rv3266c), UniProt P9WH09, EC 1.1.1.133
  dTDP-beta-L-rhamnose + NADP(+) = dTDP-4-dehydro-beta-L-rhamnose + NADPH + H(+) [RHEA:21796]
  Cofactors: Mg(2+)
  Function: Involved in the biosynthesis of the dTDP-L-rhamnose which is a component of the critical linker, D-N-acetylglucosamine-L-rhamnose disaccharide, which connects the galactan region of arabinogalactan to peptidoglycan via a phosphodiester linkage (PubMed:12029057). Catalyzes the reduction of dTDP-6-deoxy-L-lyxo-4-hexulose to yield dTDP-L-rhamnose (By similarity).
  Evidence for the pathway: curator inference (PMID:12029057)
